L-lysine biosynthesis via DAP pathway in Acidithiobacillus ferrooxidans (strain ATCC 23270 / DSM 14882 / CIP 104768 / NCIMB 8455) (Ferrobacillus ferrooxidans (strain ATCC 23270))

Class: Amino-acid biosynthesis

Sub-pathway: (S)-tetrahydrodipicolinate from L-aspartate
Step 3 of 4: 4-hydroxy-tetrahydrodipicolinate synthase, gene dapA (AFE_2358), UniProt B7J6C4, EC 4.3.3.7
  L-aspartate 4-semialdehyde + pyruvate = (2S,4S)-4-hydroxy-2,3,4,5-tetrahydrodipicolinate + H2O + H(+) [RHEA:34171]
  Location: Cytoplasm
  Evidence for the pathway: by sequence model

Sub-pathway: LL-2,6-diaminopimelate from (S)-tetrahydrodipicolinate (succinylase route)
Step 3 of 3: Succinyl-diaminopimelate desuccinylase, gene dapE (AFE_1819), UniProt B7JBS5, EC 3.5.1.18
  N-succinyl-(2S,6S)-2,6-diaminopimelate + H2O = (2S,6S)-2,6-diaminopimelate + succinate [RHEA:22608]
  Cofactors: Zn(2+), Co(2+)
  Evidence for the pathway: by sequence model
